RHEA:40975: 1,2-dihexadecanoyl-sn-glycero-3-phosphocholine + 2 H2O = sn-glycerol 3-phosphocholine + 2 hexadecanoate + 2 H(+)

Left side:
- 1,2-dihexadecanoyl-sn-glycero-3-phosphocholine: CHEBI:72999; formula C40H80NO8P, charge 0; SMILES CCCCCCCCCCCCCCCC(=O)OC[C@H](COP(=O)([O-])OCC[N+](C)(C)C)OC(=O)CCCCCCCCCCCCCCC
- 2 x H2O [water]: CHEBI:15377; formula H2O, charge 0; SMILES O
Right side:
- sn-glycerol 3-phosphocholine [choline alfoscerate]: CHEBI:16870; formula C8H20NO6P, charge 0; SMILES C[N+](C)(C)CCOP(=O)([O-])OC[C@H](O)CO
- 2 x hexadecanoate: CHEBI:7896; formula C16H31O2, charge -1; SMILES CCCCCCCCCCCCCCCC(=O)[O-]
- 2 x H(+) [hydron]: CHEBI:15378; formula H, charge 1; SMILES [H+]
Reaction SMILES (left to right): CCCCCCCCCCCCCCCC(=O)OC[C@H](COP(=O)([O-])OCC[N+](C)(C)C)OC(=O)CCCCCCCCCCCCCCC.[H]O[H].[H]O[H]>>C[N+](C)(C)CCOP(=O)([O-])OC[C@H](O)CO.CCCCCCCCCCCCCCCC(=O)[O-].CCCCCCCCCCCCCCCC(=O)[O-].[H+].[H+]
Status: approved, chemically balanced.

Enzymes curated in Swiss-Prot (6 proteins, 6 organisms):
- Cavia porcellus (Guinea pig): PLB1, Phospholipase B1, membrane-associated (O70320; physiological direction left-to-right; experimental; PMID:2722844)
- Oryctolagus cuniculus (Rabbit): PLB1, Phospholipase B1, membrane-associated (Q05017; physiological direction left-to-right; experimental; PMID:8509424)
- Homo sapiens (Human): PLB1, Phospholipase B1, membrane-associated (Q6P1J6; physiological direction left-to-right; by similarity)
- Monodelphis domestica (Gray short-tailed opossum): PLB1, Phospholipase B1, membrane-associated (Q06HQ7; physiological direction left-to-right; by similarity)
- Mus musculus (Mouse): Plb1, Phospholipase B1, membrane-associated (Q3TTY0; physiological direction left-to-right; by similarity)
- Rattus norvegicus (Rat): Plb1, Phospholipase B1, membrane-associated (O54728; physiological direction left-to-right; by similarity)

Literature: PMID:8509424, PMID:8051052
